Candidate Homo sapiens genes, from OCR of the figure and alias matching: NRAS, MAP2K2, RAF1, BRAF, ARAF, KRAS, MAPK1, MAP2K1, MAPK3, HRAS

Paper: Targeting ERK, an Achilles' Heel of the MAPK pathway, in cancer therapy. Feifei Liu, et al. Acta Pharm Sin B. 2018 Jul;8(4):552-562. PMC6089851
